superoxide radicals degradation

Source: MetaCyc pathway diagram

Processes:
1. 2 H+ + 2 superoxide => hydrogen peroxide + O2
   catalysed by: EC-SOD; superoxide dismutase (Fe); superoxide dismutase (Cu-Zn) [chloroplast]; SodC [extracellular region] (needs or is activated by Cu2+ [extracellular region]) (inhibited by diethyldithiocarbamate [extracellular region], cyanide [extracellular region]); superoxide dismutase (Mn) [mitochondrion]; SodA (needs or is activated by Mn2+) (inhibited by azide); superoxide dismutase [Mn]; superoxide dismutase (Fe) (inhibited by hydrogen peroxide, azide, o-phenanthroline, Ag+, cyanide, Ni2+); superoxide dismutase [Cu-Zn]; At5g51100 [chloroplast]; superoxide dismutase (Cu-Zn); SodB (needs or is activated by Fe3+) (inhibited by hydrogen peroxide, azide); superoxide dismutase (Cu-Zn) [peroxisome]; superoxide dismutase (Fe) [chloroplast]
2. 2 hydrogen peroxide => O2 + 2 H2O
   catalysed by: catalase; KatE (needs or is activated by heme d) (inhibited by cyanide); AdeD; catalase (peroxisomal); KatG

Identifier: DETOX1-PWY
